# Ultra-long-chain omega-hydroxy fatty acyl-CoA
KEGG compound C23027
Also called: omega-OH ULCFA-CoA; omega-OH ULC acyl-CoA

Properties
* Formula: C35H62N7O18P3S(C2H4)n

Pathways
* Cornified envelope formation (map04382)

Networks
* Cornified envelope formation (nt06545)

Cross-references
* PubChem: 513131678
